iECBD_1354: Glycolysis/Gluconeogenesis
Organism: Escherichia coli 'BL21-Gold(DE3)pLysS AG'
22 reactions and 33 genes.

1. Enolase, EC 4.2.1.11
   D-Glycerate 2-phosphate <-> H2O + Phosphoenolpyruvate  (cytosol)
   Genes: ECBD_0950

2. Pyruvate kinase, EC 2.7.1.40
   ADP + H+ + Phosphoenolpyruvate -> ATP + Pyruvate  (cytosol)
   Genes: ECBD_1784 or ECBD_1969

3. Pyruvate dehydrogenase, EC 1.8.1.4, 1.2.1.51, 1.2.4.1, 2.3.1.12
   Coenzyme A + Nicotinamide adenine dinucleotide + Pyruvate -> Acetyl-CoA + CO2 + Nicotinamide adenine dinucleotide - reduced  (cytosol)
   Genes: ECBD_3505 and ECBD_3504 and ECBD_3503

4. Phosphoenolpyruvate synthase, EC 2.7.9.2
   ATP + H2O + Pyruvate -> AMP + 2 H+ + Phosphoenolpyruvate + Phosphate  (cytosol)
   Genes: ECBD_1944

5. Glucose-1-phosphatase, EC 3.1.3.10
   D-Glucose 1-phosphate + H2O -> D-Glucose + Phosphate  (periplasm)
   Genes: ECBD_2592

6. Phosphoglycerate mutase, EC 5.4.2.1, 5.4.2.11, 5.4.2.12
   D-Glycerate 2-phosphate <-> 3-Phospho-D-glycerate  (cytosol)
   Genes: ECBD_0113 or ECBD_3625 or ECBD_2912

7. Phosphoglycerate kinase, EC 2.7.2.3
   3-Phospho-D-glycerate + ATP <-> 3-Phospho-D-glyceroyl phosphate + ADP  (cytosol)
   Genes: ECBD_0812

8. Glyceraldehyde-3-phosphate dehydrogenase, EC 1.2.1.12, 1.2.1.59
   Glyceraldehyde 3-phosphate + Nicotinamide adenine dinucleotide + Phosphate <-> 3-Phospho-D-glyceroyl phosphate + H+ + Nicotinamide adenine dinucleotide - reduced  (cytosol)
   Genes: ECBD_1865

9. Fructose 6-phosphate aldolase, EC 4.1.2
   D-Fructose 6-phosphate <-> Dihydroxyacetone + Glyceraldehyde 3-phosphate  (cytosol)
   Genes: ECBD_2798 or ECBD_4077

10. Fructose-bisphosphate aldolase, EC 4.1.2.13
   D-Fructose 1,6-bisphosphate <-> Dihydroxyacetone phosphate + Glyceraldehyde 3-phosphate  (cytosol)
   Genes: ECBD_1560 or ECBD_1871 or ECBD_0813

11. Triose-phosphate isomerase, EC 5.3.1.1
   Dihydroxyacetone phosphate <-> Glyceraldehyde 3-phosphate  (cytosol)
   Genes: ECBD_4105

12. Fructose-bisphosphatase, EC 3.1.3.11
   D-Fructose 1,6-bisphosphate + H2O -> D-Fructose 6-phosphate + Phosphate  (cytosol)
   Genes: ECBD_4099 or ECBD_3802 or ECBD_0808

13. Phosphofructokinase, EC 2.7.1.11
   ATP + D-Fructose 6-phosphate -> ADP + D-Fructose 1,6-bisphosphate + H+  (cytosol)
   Genes: ECBD_4108 or ECBD_1922

14. Glucose-6-phosphate isomerase, EC 5.3.1.9
   D-Glucose 6-phosphate <-> D-Fructose 6-phosphate  (cytosol)
   Genes: ECBD_4012

15. 1,4-alpha-glucan branching enzyme (glycogen -> bglycogen), EC 2.4.1.18
   Glycogen -> Branching glycogen  (cytosol)
   Genes: ECBD_0310

16. Glycogen phosphorylase, EC 2.4.1.1
   Branching glycogen + Phosphate -> D-Glucose 1-phosphate  (cytosol)
   Genes: ECBD_0328 or ECBD_0314

17. Glucose-1-phosphate adenylyltransferase, EC 2.7.7.27
   ATP + D-Glucose 1-phosphate + H+ -> ADPglucose + Diphosphate  (cytosol)
   Genes: ECBD_0312

18. Glycogen synthase (ADPGlc), EC 2.4.1.21
   ADPglucose -> ADP + Glycogen + H+  (cytosol)
   Genes: ECBD_0313

19. Glycogen phosphorylase
   Glycogen + Phosphate -> D-Glucose 1-phosphate  (cytosol)
   Genes: ECBD_0314 or ECBD_0328

20. Glycogen debranching enzyme (bglycogen -> glycogen), EC 2.4.1.18
   Branching glycogen -> Glycogen  (cytosol)
   Genes: ECBD_0311

21. Glucose-6-phosphate phosphatase, EC 3.1.3.9, 3.1.3.58
   D-Glucose 6-phosphate + H2O -> D-Glucose + Phosphate  (cytosol)
   Genes: ECBD_2801

22. Hexokinase (D-glucose:ATP), EC 2.7.1.1, 2.7.1.2
   ATP + D-Glucose -> ADP + D-Glucose 6-phosphate + H+  (cytosol)
   Genes: ECBD_1284

Genes: ECBD_0950, ECBD_2798, ECBD_4077, ECBD_1560, ECBD_1871, ECBD_0813, ECBD_4099, ECBD_3802, ECBD_0808, ECBD_2592, ECBD_1865, ECBD_0310, ECBD_2801, ECBD_0314, ECBD_0328, ECBD_0313, ECBD_0312, ECBD_0311, ECBD_1284, ECBD_4108, ECBD_1922, ECBD_3505, ECBD_3504, ECBD_3503, ECBD_4012, ECBD_0812, ECBD_0113, ECBD_3625, ECBD_2912, ECBD_1944, ECBD_1784, ECBD_1969, ECBD_4105